Caption: Overview of the key metabolic changes induced by PPARδ stimulation. (a) Metabolic pathways altered in PPARδ agonist treated mice liver. Metabolites increased relative to control tissue are in red; metabolites decreased relative to control tissue are in blue. (b) Linoleate pathway altered in PPARδ agonist treated mice liver. Metabolites increased relative to control tissue are in red; metabolites decreased relative to control tissue are in blue. (c) Linolenate pathway altered in PPARδ agonist treated mice liver. Metabolites increased relative to control tissue are in red; metabolites decreased relative to control tissue are in blue. (d) Metabolic pathways altered in PPARδ agonist treated mice skeletal muscle. Metabolites increased relative to control tissue are in red; metabolites decreased relative to control tissue are in blue.
Paper: Increased hepatic oxidative metabolism distinguishes the action of Peroxisome proliferator-activated receptor δ from Peroxisome proliferator-activated receptor γ in the ob/ob mouse. Lee D Roberts, et al. Genome Med. 2009;1(12):115-115. PMC2808731, F5
Pathway figure: Overview of the key metabolic changes induced by PPARD stimulation
